Type: synthetic organic

Targets:
1. β1-adrenoceptor (antagonist; pKi 6.9-7.5; turkey; PMID 21152092, 29102678)
2. β1-adrenoceptor [Adrb1] (antagonist; pKi 9.1; rat; PMID 28400472)
3. β1-adrenoceptor [ADRB1] (antagonist; pA2 8.7-9.6; human; PMID 23614528, 15716385, 12761341, 18687809, 41289653, 36495629)
4. β1-adrenoceptor [ADRB1] (antagonist, selective; pKi 8.1-9.6; human; PMID 10079020, 15655528, 10411574, 28400472, 23614528, 12761341, 24608857, 21865315, 2823947, 24250787, 40887869, 41485077, 18687809, 41289653)
5. β2-adrenoceptor [Adrb2] (antagonist; pKi 5.2; rat; PMID 28400472)
6. β2-adrenoceptor [ADRB2] (antagonist; pKi 5.4-6.1; human; PMID 10079020, 15655528, 10411574, 26385885, 28400472, 21865315, 2823947, 40887869, 41485077, 41289653, 32832874, 36495629)
7. β2-adrenoceptor [ADRB2] (antagonist; pA2 5.4-6.1; human; PMID 24608857, 41289653, 36495629)
8. β3-adrenoceptor [ADRB3] (antagonist; pA2 4.9-5.4; human; PMID 16129733, 36495629)
9. β3-adrenoceptor [ADRB3] (antagonist; pKi 5.1-5.7; human; PMID 10079020, 15655528, 10411574, 28400472, 36495629)

Ligand: CGP20712A